Gene cluster studied by experiment.
Organism: Cellvibrio japonicus
Genome: NC_010995.1, 3175359-3185628
Loci: CJA_RS13075-CJA_RS13090 (CJA_2706-CJA_2710)
Evidence: qPCR, enzyme activity assay
PMID: 25171165

Genes in order:

CJA_RS13075, 1-2967 (-): CAZyme, GH31_4
CJA_RS13080, 3008-4735 (-): CAZyme, GH35
CJA_RS13085, 4934-7834 (-): transporter, TC 1.B.14.12.2
CJA_RS13090, 7922-10270 (-): CAZyme, GH95

This is xyloglucan degradation locus of Cellvibrio japonicus (PUL0215).